isoscutellarein
Mus musculus, Comparative Toxicogenomics Database, MeSH C000722867

Isoscutellarein results in decreased expression of protein:
- Lep, Rbp4, Tnf (PMID 30445784)

Isoscutellarein results in increased expression of protein:
- Adipoq, Slc2a4 (PMID 30445784)

Effects on cell and tissue processes:
- isoscutellarein results in increased glucose import, in 3T3-L1 Cells, Adipocytes (PMID 30445784)
- isoscutellarein results in increased lipid droplet formation, in 3T3-L1 Cells, Adipocytes (PMID 30445784)
